Comp1FlowDecayPhysiologicalVersion_0 (Physiome JSim model)

MODEL NUMBER: 0244 MODEL NAME: Comp1FlowDecayPhysiologicalVersion SHORT DESCRIPTION: Models single compartment with inflowing and outflowing concentration of a single substance which undergoes decay. End of code. Diagram
+-----------------------------+ F*Cin ---> G (decay) C ---> F*Cout (flow) | V(volume) | Cout = C | instantaneously well mixed | +-----------------------------+
DETAILED DESCRIPTION: A Flow carries an inflow concentration, Cin, into a one compartment model with a given Volume. Cin is constantly and instantaneously well mixed becoming C, the concentration in the compartment. C empties out of the compartment and is designated Cout. G is a clearance rate. For a constant concentration of inflowing material the analytic solution is given.
SHORTCOMINGS/GENERAL COMMENTS: - None.
KEY WORDS:
Course, compartment, compartmental, tutorial, flow, decay, clearance, Comp1FlowDecay, Comp1FlowDecayPlus, Comp1FlowDecayPhysiologicalVersion
REFERENCES: None.
REVISION HISTORY:
JSim SOFTWARE COPYRIGHT AND REQUEST FOR ACKNOWLEDGMENT OF USE:
JSim software was developed with support from NIH grants HL088516, and HL073598. Please cite these grants in any publication for which this software is used and send one reprint of published abstracts or articles to the address given below. Academic use is unrestricted. Software may be copied so long as this copyright notice is included.
Contact Information:
The National Simulation Resource, Director J. B. Bassingthwaighte, Department of Bioengineering, University of Washington, Seattle, WA 98195-5061


Rules and equations
- d(TCout)/dt = Cout * time
- d(Area_in)/dt = Cin
- d(Area_out)/dt = Cout
- Tbar_in = {TCin / Area_in if Area_in > 0; otherwise 0}
- Tbar_out = {TCout / Area_out if Area_out > 0; otherwise 0}
- Tbar_sys = Tbar_out - Tbar_in
- d(C)/dt = (F / V * (Cin - C) - G / V * C) * 0.0166667
- Cout = C
- Canalytic = (F * Cin - (F * (Cin - C0) - G * C0) * exp((F + G) * time / V * (-0.0166667))) / (F + G)
- Q = V * C * 1000
- d(Qintegral)/dt = (F * (Cin - Cout) - G * C) * 16.6667
- d(TCin)/dt = Cin * time

Parameters
Area_in = 0 mM*sec; V = 0.05 ml/g; Cin mM; Qintegral nmol/g; G = 0.6 ml/(g*min); F = 0.6 ml/(g*min); TCout = 0 mM*sec^2; C mM; Area_out = 0 mM*sec; C0 = 0 mM; TCin = 0 mM*sec^2

Initial assignments
- C = C0
- Qintegral = V * C0 * 1000